Organism: Homo sapiens

Regulation collected from pathway and interaction resources:
- NFATC2 (Nuclear factor of activated T-cells, cytoplasmic 2) induces transcription of [this gene product] [CytReg, ExTRI; PMID 22045870, 25595785]
- NFKB1 complex induces transcription of [this gene product] [CytReg, ExTRI; PMID 24943220, 25595785]
- NFKB1+NFKB2 complex induces transcription of [this gene product] [CytReg, ExTRI; PMID 24943220, 25595785]
- NFKB1+REL complex induces transcription of [this gene product] [CytReg, ExTRI; PMID 24943220, 25595785]
- NFKB1+RELA complex induces transcription of [this gene product] [CytReg, ExTRI; PMID 24943220, 25595785]
- NFKB1+RELB complex induces transcription of [this gene product] [CytReg, ExTRI; PMID 24943220, 25595785]
- NFKB2 complex induces transcription of [this gene product] [CytReg, ExTRI; PMID 24943220, 25595785]
- NFKB2+REL complex induces transcription of [this gene product] [CytReg, ExTRI; PMID 24943220, 25595785]
- NFKB2+RELA complex induces transcription of [this gene product] [CytReg, ExTRI; PMID 24943220, 25595785]
- NFKB2+RELB complex induces transcription of [this gene product] [CytReg, ExTRI; PMID 24943220, 25595785]
- REL complex induces transcription of [this gene product] [CytReg, ExTRI; PMID 24943220, 25595785]
- RELA complex induces transcription of [this gene product] [CytReg, ExTRI; PMID 24943220, 25595785]
- RELA+RELB complex induces transcription of [this gene product] [CytReg, ExTRI; PMID 24943220, 25595785]
- RELB complex induces transcription of [this gene product] [CytReg, ExTRI; PMID 24943220, 25595785]
- REL+RELA complex induces transcription of [this gene product] [CytReg, ExTRI; PMID 24943220, 25595785]
- REL+RELB complex induces transcription of [this gene product] [CytReg, ExTRI; PMID 24943220, 25595785]
- FOS (Protein c-Fos) induces transcription of [this gene product] [CytReg; PMID 25595785]
- JUN (Transcription factor Jun) induces transcription of [this gene product] [CytReg; PMID 25595785]
- JUNB (Transcription factor JunB) induces transcription of [this gene product] [CytReg; PMID 25595785]
- RELA (Transcription factor p65) induces transcription of [this gene product] [CytReg; PMID 25595785]
- SMAD3 (SMAD family member 3) induces transcription of [this gene product] [CytReg; PMID 24140943]

Intercellular roles and location: ecm, extracellular, ligand, secreted
SignaLink pathways: JAK/STAT

Target: IL31
Identifier: Q6EBC2
Protein name: Interleukin-31